Curated chemical-gene interactions, Comparative Toxicogenomics Database (part 1 of 2)
Organism: Sus scrofa

The compound results in increased expression of mRNA:
- ABCA4, ACAP2, ACAT2, ACMSD, AKNA, ALDH1A1, ANGPTL7, ANGPTL8, ANKFY1, ASCL1, CA3, CBR1, CDON, CYP1A1, CYP21A2, CYP26A1, CYP2B6B, CYP2C49, CYP2J34, CYP7A1, DCN, DHDH, DHRS7, FASN, FDPS, FETUB, GSTA2, HRG, HSD3B1, KLB, NDRG4, PFKFB3, PHYHD1, PIPOX, PKLR, PNPLA3, PSAT1, RAB4A, SCD, SDR9C7, SFTPA1, SLC13A3, SLC16A13, SLC17A3, SLC22A7, SLC26A1, SLC26A8, SLC2A11, SLC35G1, SLC7A11, SREBF1, SRSF5, SS18, STAP2, STEAP4, THRSP, TM7SF2, TNXB, TSKU (PMID 33444879)
- ATG16L1, ATG5, BAX, BECN1, CASP3, CASP9, MAP1LC3B (PMID 35091949)
- CXCL8, IL1A, IL6, NKRF, NOS3, PTGS2 (PMID 39630331)
- ATF6, CAT, DDIT3, SOD1, SOD2 (PMID 37207789)
- ATF4, HSPA5 (PMID 16759985)
- BCL2, MYC (PMID 11781163)

The compound results in decreased expression of mRNA:
- ACSBG1, AGXT, APOA4, APOA5, CD163, CISH, COG3, CRP, CYP8B1, DAAM1, DCAF5, DDX20, DENND2D, EEPD1, ELOVL2, ELOVL6, GARNL3, HAMP, KDELR3, KIF1A, LDHB, LRP10, MFSD2A, MMP17, NNAT, PC, PMM1, PRC1, RAB30, RDH11, SLC11A1, SLC13A5, SLC16A12, SLC25A13, SLC25A20, SLC25A34, SLC25A45, SLC25A47, SLC27A2, SLC39A13, SLC45A4, SLC5A6, SLC8A1, SLCO2A1, TSPAN13, UBLCP1 (PMID 33444879)
- AKT1, BCL2, MAP1LC3A, MTOR, PIK3CG (PMID 35091949)
- PTGS1, PTGS2, PTX3, TNFAIP6 (PMID 37207789)

The compound results in increased expression of protein:
- HSP27, HSP70, MT1A (PMID 12915104)
- HSPD1, IL6, PTGS2 (PMID 39630331)
- ATF4, HSPA5 (PMID 16759985)
- ATG5, BECN1 (PMID 35091949)
- BAX (PMID 19135140)
- BCL2 (PMID 11781163)

The compound results in increased activity of protein:
- CASP3, CASP9 (PMID 19135140)
- GPT (PMID 33444879)

The compound results in decreased activity of protein:
- GLRX, IDH2 (PMID 16785314)
- CAT (PMID 33444879)

The compound results in increased phosphorylation of protein:
- STAT1, STAT3 (PMID 21783819)
- EIF2A (PMID 16759985)

The compound results in decreased expression of protein:
- BCL2 (PMID 19135140)
- MTOR (PMID 35091949)

The compound results in increased cleavage of protein:
- CASP3, PARP1 (PMID 16785314)

The compound affects the folding of protein:
- IDH2 (PMID 16785314)

The compound binds to protein:
- IDH2 (PMID 16785314)

The compound results in increased splicing of mRNA:
- XBP1 (PMID 37207789)

Interactions in context:
- [the compound Chloride results in increased abundance of the compound] which results in increased expression of ACADM mRNA (PMID 34416349)
- [the compound Chloride results in increased abundance of the compound] which results in increased expression of ACOX1 mRNA (PMID 34416349)
- [the compound Chloride results in increased abundance of the compound] which results in decreased expression of AKT1 mRNA (PMID 33493553)
- [the compound Chloride results in increased abundance of the compound] which results in decreased phosphorylation of AKT1 protein (PMID 33493553)
- the compound results in decreased expression of and results in decreased phosphorylation of AKT1 protein (PMID 35091949)
- [the compound Chloride results in increased abundance of the compound] which results in decreased expression of ARG1 mRNA (PMID 34416349)
- [the compound Chloride results in increased abundance of the compound] which results in increased expression of ATF4 mRNA (PMID 33891997)
- [the compound Chloride results in increased abundance of the compound] which results in increased expression of ATF4 protein (PMID 33891997)
- Cycloheximide inhibits the reaction [the compound results in increased expression of ATF4 protein] (PMID 16759985)
- ursodoxicoltaurine inhibits the reaction [the compound results in increased expression of ATF4 mRNA] (PMID 37207789)
- [the compound Chloride results in increased abundance of the compound] which results in increased expression of ATF6 mRNA (PMID 33891997)
- [the compound Chloride results in increased abundance of the compound] which results in increased expression of ATF6 protein (PMID 33891997)
- ursodoxicoltaurine inhibits the reaction [the compound results in increased expression of ATF6 mRNA] (PMID 37207789)
- [the compound Chloride results in increased abundance of the compound] which results in increased expression of BAK1 mRNA (PMID 33493553)
- Acetylcysteine inhibits the reaction [the compound results in increased expression of BAX protein] (PMID 19135140)
- [the compound Chloride results in increased abundance of the compound] which results in increased expression of BAX mRNA (PMID 33493553)
- [the compound Chloride results in increased abundance of the compound] which results in increased expression of BAX protein (PMID 33493553)
- Selenium inhibits the reaction [the compound results in increased expression of BAX protein] (PMID 19135140)
- [the compound Chloride results in increased abundance of the compound] which results in increased expression of BBC3 mRNA (PMID 33891997)
- Acetylcysteine inhibits the reaction [the compound results in decreased expression of BCL2 protein] (PMID 19135140)
- [the compound Chloride results in increased abundance of the compound] which results in decreased expression of BCL2 mRNA (PMID 33493553)
- [the compound Chloride results in increased abundance of the compound] which results in decreased expression of BCL2 protein (PMID 33493553)
- Selenium inhibits the reaction [the compound results in decreased expression of BCL2 protein] (PMID 19135140)
- [the compound Chloride results in increased abundance of the compound] which results in increased expression of BCL2L11 mRNA (PMID 33891997)
- [the compound Chloride results in increased abundance of the compound] which results in increased expression of CASP1 mRNA (PMID 33592257, 34416349)
- [the compound Chloride results in increased abundance of the compound] which results in increased expression of CASP1 protein (PMID 33592257)
- [the compound Chloride results in increased abundance of the compound] which results in increased expression of CASP12 protein (PMID 33891997)
- Acetylcysteine inhibits the reaction [the compound results in increased activity of CASP3 protein] (PMID 19135140)
- [the compound Chloride results in increased abundance of the compound] which results in increased cleavage of CASP3 protein (PMID 34416349)
- [the compound Chloride results in increased abundance of the compound] which results in increased expression of and results in increased cleavage of CASP3 protein (PMID 33891997)
- [the compound Chloride results in increased abundance of the compound] which results in increased expression of CASP3 mRNA (PMID 33493553, 33891997)
- [the compound Chloride results in increased abundance of the compound] which results in increased expression of CASP3 protein (PMID 33493553)
- the compound results in increased expression of and results in increased cleavage of CASP3 protein (PMID 35091949)
- oxalomalic acid promotes the reaction [the compound results in increased cleavage of CASP3 protein] (PMID 16785314)
- Selenium inhibits the reaction [the compound results in increased activity of CASP3 protein] (PMID 19135140)
- Acetylcysteine inhibits the reaction [the compound results in increased activity of CASP9 protein] (PMID 19135140)
- [the compound Chloride results in increased abundance of the compound] which results in increased cleavage of CASP9 protein (PMID 33891997)
- [the compound Chloride results in increased abundance of the compound] which results in increased expression of CASP9 mRNA (PMID 33493553)
- the compound results in increased expression of and results in increased cleavage of CASP9 protein (PMID 35091949)
- Selenium inhibits the reaction [the compound results in increased activity of CASP9 protein] (PMID 19135140)
- [the compound Chloride results in increased abundance of the compound] which results in decreased activity of CAT protein (PMID 33493553)
- [the compound Chloride results in increased abundance of the compound] which results in decreased expression of CAT mRNA (PMID 33493553)
- [the compound Chloride results in increased abundance of the compound] which results in increased expression of CAT mRNA (PMID 34416349)
- CAT affects the susceptibility to the compound (PMID 18086661)
- ursodoxicoltaurine inhibits the reaction [the compound results in increased expression of CAT mRNA] (PMID 37207789)
- [the compound Chloride results in increased abundance of the compound] which results in increased expression of CCL2 mRNA (PMID 34416349)
- [the compound Chloride results in increased abundance of the compound] which results in decreased expression of CCL24 mRNA (PMID 34416349)
- [the compound Chloride results in increased abundance of the compound] which results in decreased expression of COL3A1 mRNA (PMID 34416349)
- [the compound Chloride results in increased abundance of the compound] which results in increased expression of COL4A1 mRNA (PMID 34416349)
- [the compound Chloride results in increased abundance of the compound] which results in decreased expression of CORT protein (PMID 34416349)
- [the compound Chloride results in increased abundance of the compound] which results in increased expression of COX4 mRNA (PMID 34416349)
- [the compound Chloride results in increased abundance of the compound] which results in increased expression of CPT1A mRNA (PMID 34416349)
- [the compound Chloride results in increased abundance of the compound] which results in increased expression of CREB1 protein (PMID 37806098)
- [the compound Chloride results in increased abundance of the compound] which results in increased expression of CXCL8 mRNA (PMID 33891997)
- [the compound Chloride results in increased abundance of the compound] which results in increased expression of CXCL9 mRNA (PMID 34416349)
- [the compound Chloride results in increased abundance of the compound] which results in increased expression of CYCS mRNA (PMID 33493553)
- [the compound Chloride results in increased abundance of the compound] which results in increased expression of CYP1A1 mRNA (PMID 37806098)
- [the compound Chloride results in increased abundance of the compound] which results in increased expression of CYP2A1 mRNA (PMID 37806098)
- [the compound Chloride results in increased abundance of the compound] which results in increased expression of CYP2E1 mRNA (PMID 37806098)
- [the compound Chloride results in increased abundance of the compound] which results in increased expression of CYP3A2 mRNA (PMID 37806098)
- [the compound Chloride results in increased abundance of the compound] which results in increased expression of DDIT3 mRNA (PMID 33891997)
- [the compound Chloride results in increased abundance of the compound] which results in increased expression of DDIT3 protein (PMID 33891997)
- ursodoxicoltaurine inhibits the reaction [the compound results in increased expression of DDIT3 mRNA] (PMID 37207789)
- [the compound Chloride results in increased abundance of the compound] which results in decreased expression of DENR mRNA (PMID 33592257)
- [the compound Chloride results in increased abundance of the compound] which results in increased expression of DNM1L mRNA (PMID 33493553, 37806098)
- [the compound Chloride results in increased abundance of the compound] which results in increased expression of DNM1L protein (PMID 33493553, 37806098)
- [the compound Chloride results in increased abundance of the compound] which results in increased expression of EIF2A mRNA (PMID 33891997)
- [the compound Chloride results in increased abundance of the compound] which results in increased expression of EIF2A protein (PMID 33891997)
- [the compound Chloride results in increased abundance of the compound] which results in increased expression of EIF2AK3 mRNA (PMID 33891997)
- [the compound Chloride results in increased abundance of the compound] which results in increased expression of EIF2AK3 protein (PMID 33891997)
- [the compound Chloride results in increased abundance of the compound] which results in increased expression of ERN1 protein (PMID 33891997)
- [the compound Chloride results in increased abundance of the compound] which results in increased expression of ERO1A mRNA (PMID 33891997)
- [the compound Chloride results in increased abundance of the compound] which results in decreased expression of FIS1 mRNA (PMID 33592257)
- [the compound Chloride results in increased abundance of the compound] which results in increased expression of FN1 mRNA (PMID 34416349)
- [the compound Chloride results in increased abundance of the compound] which results in increased expression of FN1 protein (PMID 34416349)
- [the compound Chloride results in increased abundance of the compound] which results in decreased expression of GCLC mRNA (PMID 33493553)
- [the compound Chloride results in increased abundance of the compound] which results in decreased expression of GCLM mRNA (PMID 33493553)
- GLRX protein inhibits the reaction [the compound results in increased cleavage of PARP1 protein] (PMID 16785314)
- IDH2 protein inhibits the reaction [the compound results in decreased activity of GLRX protein] (PMID 16785314)
- oxalomalic acid promotes the reaction [the compound results in decreased activity of GLRX protein] (PMID 16785314)
- [the compound Chloride results in increased abundance of the compound] which results in decreased expression of GPX1 mRNA (PMID 33493553)
- [the compound Chloride results in increased abundance of the compound] which results in decreased expression of GPX4 mRNA (PMID 33493553)
- [the compound Chloride results in increased abundance of the compound] which results in increased expression of GPX4 mRNA (PMID 34416349)
- [the compound Chloride results in increased abundance of the compound] which results in increased expression of GSTO1 mRNA (PMID 34416349)
- [the compound Chloride results in increased abundance of the compound] which results in decreased expression of HIF1A mRNA (PMID 33493553)
- [the compound Chloride results in increased abundance of the compound] which results in decreased expression of HIF1A protein (PMID 33493553)
- [the compound Chloride results in increased abundance of the compound] which results in increased expression of HK2 mRNA (PMID 34416349)
- [the compound Chloride results in increased abundance of the compound] which results in decreased expression of HMOX1 mRNA (PMID 33493553)
- [the compound Chloride results in increased abundance of the compound] which results in increased expression of HMOX1 mRNA (PMID 33592257, 34416349)
- [the compound Chloride results in increased abundance of the compound] which results in increased expression of HMOX1 protein (PMID 33592257)
- [the compound Chloride results in increased abundance of the compound] which results in increased expression of HSP90B1 mRNA (PMID 33891997)
- [the compound Chloride results in increased abundance of the compound] which results in increased expression of HSP90B1 protein (PMID 33891997)
- [the compound Chloride results in increased abundance of the compound] which results in increased expression of HSPA5 mRNA (PMID 33891997)
- [the compound Chloride results in increased abundance of the compound] which results in increased expression of HSPA5 protein (PMID 33891997)
- Cycloheximide inhibits the reaction [the compound results in increased expression of HSPA5 protein] (PMID 16759985)
- Dactinomycin inhibits the reaction [the compound results in increased expression of HSPA5 protein] (PMID 16759985)
- ursodoxicoltaurine inhibits the reaction [the compound results in increased expression of HSPA5 mRNA] (PMID 37207789)
- Dithiothreitol inhibits the reaction [the compound results in decreased activity of IDH2 protein] (PMID 16785314)
- Glutathione inhibits the reaction [the compound results in decreased activity of IDH2 protein] (PMID 16785314)
- IDH2 protein results in decreased susceptibility to the compound (PMID 16785314)
- [oxalomalic acid results in decreased activity of IDH2 protein] which results in increased susceptibility to the compound (PMID 16785314)
- [the compound Chloride results in increased abundance of the compound] which results in increased expression of IFNG mRNA (PMID 33592257, 33891997)
- [the compound Chloride results in increased abundance of the compound] which results in increased expression of IFNG protein (PMID 37806098)
- [the compound Chloride results in increased abundance of the compound] which results in increased expression of IKBKB mRNA (PMID 33592257)
- [the compound Chloride results in increased abundance of the compound] which results in decreased expression of IL10 mRNA (PMID 33592257, 34416349)
- [the compound Chloride results in increased abundance of the compound] which results in decreased expression of IL13 mRNA (PMID 33891997)
- [the compound Chloride results in increased abundance of the compound] which results in increased expression of IL17A mRNA (PMID 33592257)
- [the compound Chloride results in increased abundance of the compound] which results in increased expression of IL18 mRNA (PMID 33592257, 34416349)
- [the compound Chloride results in increased abundance of the compound] which results in increased expression of IL1A mRNA (PMID 33592257)
- [the compound Chloride results in increased abundance of the compound] which results in increased expression of IL1B mRNA (PMID 33592257, 34416349)
- [the compound Chloride results in increased abundance of the compound] which results in increased expression of IL1B protein (PMID 33592257)
- [the compound Chloride results in increased abundance of the compound] which results in increased expression of IL2 mRNA (PMID 33592257)
- [the compound Chloride results in increased abundance of the compound] which results in increased expression of IL2 protein (PMID 37806098)
- [the compound Chloride results in increased abundance of the compound] which results in decreased expression of IL4 mRNA (PMID 33891997, 34416349)
- [the compound Chloride results in increased abundance of the compound] which results in increased expression of IL4 protein (PMID 37806098)
- [the compound Chloride results in increased abundance of the compound] which results in increased expression of IL6 mRNA (PMID 33592257, 33891997, 34416349)
- [the compound Chloride results in increased abundance of the compound] which results in increased expression of IL7 mRNA (PMID 33592257)
- [the compound Chloride results in increased abundance of the compound] which results in increased expression of ITPR1 mRNA (PMID 33891997)
- [the compound Chloride results in increased abundance of the compound] which results in increased expression of JUN protein (PMID 33891997)
- the compound binds to and results in decreased folding of LDHA protein (PMID 18501191)
- [the compound Chloride results in increased abundance of the compound] which results in increased expression of LDHA mRNA (PMID 34416349)
- [the compound Chloride results in increased abundance of the compound] which results in increased expression of MFF mRNA (PMID 33493553)
- [the compound Chloride results in increased abundance of the compound] which results in increased expression of MFF protein (PMID 33493553)
- [the compound Chloride results in increased abundance of the compound] which results in decreased expression of MFN1 mRNA (PMID 33493553, 33592257)
- [the compound Chloride results in increased abundance of the compound] which results in decreased expression of MFN1 protein (PMID 33493553)
- [the compound Chloride results in increased abundance of the compound] which results in decreased expression of MFN2 mRNA (PMID 33493553, 33592257)
- [the compound Chloride results in increased abundance of the compound] which results in decreased expression of MFN2 protein (PMID 33493553)
- Sodium Selenite inhibits the reaction [the compound results in decreased expression of MIR125A mRNA] (PMID 26607349)
- [the compound Chloride results in increased abundance of the compound] which results in increased expression of MLKL mRNA (PMID 37806098)
- [the compound Chloride results in increased abundance of the compound] which results in increased expression of MLKL protein (PMID 37806098)
- [the compound Chloride results in increased abundance of the compound] which results in increased expression of MMP2 mRNA (PMID 34416349)
- [the compound Chloride results in increased abundance of the compound] which results in increased expression of MMP2 protein (PMID 34416349)
- [the compound Chloride results in increased abundance of the compound] which results in increased expression of MMP9 mRNA (PMID 34416349)
- [the compound Chloride results in increased abundance of the compound] which results in increased expression of MMP9 protein (PMID 34416349)
- [the compound Chloride results in increased abundance of the compound] which results in decreased expression of MRC1 mRNA (PMID 34416349)
- [the compound Chloride results in increased abundance of the compound] which results in increased expression of NDUFB8 mRNA (PMID 34416349)
- [the compound Chloride results in increased abundance of the compound] which results in decreased expression of NFE2 mRNA (PMID 33592257)
- [the compound Chloride results in increased abundance of the compound] which results in decreased expression of NFE2 protein (PMID 33592257)
- [the compound Chloride results in increased abundance of the compound] which results in increased expression of NFE2L2 mRNA (PMID 34416349)
- [the compound Chloride results in increased abundance of the compound] which results in increased expression of NFKB1 mRNA (PMID 33592257, 34416349)
- [the compound Chloride results in increased abundance of the compound] which results in increased expression of NFKBIA mRNA (PMID 33592257)
- [the compound Chloride results in increased abundance of the compound] which results in increased phosphorylation of and results in increased ubiquitination of NFKBIA protein (PMID 33592257)
- [the compound Chloride results in increased abundance of the compound] which results in increased expression of NLRP3 mRNA (PMID 33592257, 34416349)

Compound: Cadmium (MeSH D002104)
